L-threonine degradation via oxydo-reductase pathway in Paraburkholderia xenovorans (strain LB400)

Class: Amino-acid degradation

Sub-pathway: glycine from L-threonine
Step 1 of 2: L-threonine 3-dehydrogenase, gene tdh (Bxeno_B0009), UniProt Q13SG2, EC 1.1.1.103
  L-threonine + NAD(+) = (2S)-2-amino-3-oxobutanoate + NADH + H(+) [RHEA:13161]
  Cofactors: Zn(2+)
  Location: Cytoplasm
  Function: Catalyzes the NAD(+)-dependent oxidation of L-threonine to 2-amino-3-ketobutyrate.
  Evidence for the pathway: by sequence model
